Relations of Homo sapiens JAK2 in INOH, through Pathway Commons
These relations were computed from reaction records, so a cited paper may support only one of the underlying steps. Where INOH names a whole class, such as kinases, every member is listed, tested or not.

JAK2 changes the state of AKT1 [PMID 1374684, 1381348, 2466336, 2833705, 7543144, 7624799 and 118 more]; AKT2 [PMID 1374684, 1381348, 2466336, 2833705, 7543144, 7624799 and 123 more]; AKT3 [PMID 1374684, 1381348, 2466336, 2833705, 7543144, 7624799 and 118 more].
JAK2 controls phosphorylation of AKT1 [PMID 15996891, 16303314]; AKT2 [PMID 15996891, 16303314]; AKT3 [PMID 15996891, 16303314].